MNXR165403: L-amino-acid dehydrogenase

Reaction: NADH (MNXM10) + NH4(+) (MNXM729302) + a 2-oxocarboxylate (MNXM730322) = an L-alpha-amino acid (MNXM381) + NAD(+) (MNXM8) + H2O (WATER)
Not balanced or not checked.
Compounds:
- NADH (MNXM10; chebi:57945), C21H27N7O14P2, charge -2, SMILES NC(=O)C1=CN([C@@H]2O[C@H](COP(=O)([O-])OP(=O)([O-])OC[C@H]3O[C@@H](N4C=NC5=C4N=CN=C5N)[C@H](O)[C@@H]3O)[C@@H](O)[C@H]2O)C=CC1
- NH4(+) (MNXM729302; chebi:28938), H4N, charge 1, SMILES [H][N+]([H])([H])[H]
- a 2-oxocarboxylate (MNXM730322; chebi:35179), C2O3*, charge -1, SMILES [*]C(=O)C(=O)[O-]
- an L-alpha-amino acid (MNXM381; chebi:59869), C2H4NO2*, charge 0, SMILES [*][C@H]([NH3+])C(=O)[O-]
- NAD(+) (MNXM8; chebi:57540), C21H26N7O14P2, charge -1, SMILES NC(=O)C1=CC=C[N+]([C@@H]2O[C@H](COP(=O)([O-])OP(=O)([O-])OC[C@H]3O[C@@H](N4C=NC5=C4N=CN=C5N)[C@H](O)[C@@H]3O)[C@@H](O)[C@H]2O)=C1
- H2O (WATER; mnx:WATER), H2O, charge 0, SMILES [H]O[H]
EC numbers: 1.4.1.5 (L-amino-acid dehydrogenase)

The same reaction in each source database:
- Rhea 10396: an L-alpha-amino acid + NAD(+) + H2O = a 2-oxocarboxylate + NH4(+) + NADH + H(+)
